Schematic view of the role of lysosomes in the autophagy pathway
Impairment of Lysosome Function and Autophagy in Rare Neurodegenerative Diseases. Frédéric Darios, et al. J Mol Biol. 2020 Apr 3;432(8):2714-2734. PMC7232018, F1

Schematic view of the role of lysosomes in the autophagy pathway. Cellular substrates that need to be degraded are engulfed by a double-membrane compartment, the autophagosome, whichis formed by integrating various signals. The autophagosome fuses with lysosome, forming an autolysosome allowing the degradation of cellular substrates by hydrolytic enzymes. Upon degradation step, recycling of lysosome membrane leads to formation of new proto-lysosomes that can maturate into functional lysosomes. The latter are at the crossroad of signaling pathways regulating the autophagy–lysosome pathway. The proteins indicated in red are encoded by genes mutated in rare neurodegenerative diseases, highlighting the critical role of this pathway for these disorders. AP4, adaptor complex 4 subunits; CaN, calcineurin; CTSD, cathepsin D; GBA1, glucocerebrosidase; GNPTAB, N-acetylglucosamine-1-phosphotransferase; GLB1, β-galactosidase; GRN, granulin; HTT, huntingtin; OPTN, optineurin.

Automatic matches of the figure's words to Homo sapiens gene names (unchecked): TFEB, MTOR, ATG13, GLB1, CTSD, GNPTAB, GAN, ATP13A2, OPTN, ATP6AP2, FIG4, C3, HT
Automatic matches of the figure's words to Mus musculus gene names (unchecked): Tfeb, Mtor, Atg13, Glb1, Ctsd, Gnptab, Gan, Atp13a2, Optn, Atp6ap2, Fig4, C3, Ht, Rab7
